14 reactions in ModelSEED biochemistry, ordered through shared intermediates.

1. rxn04648 | catechol:oxygen 1,2-oxidoreductase | O2 + 3,4,6-Trichlorocatechol => 2 H+ + 2,3,5-Trichloro-cis,cis-muconate | EC 1.13.11.1
2. rxn42359 | unnamed reaction | NAD-P-OR-NOP + 2,5-dichloro-3-oxoadipate <=> H+ + 2,5-Dichloro-4-oxohex-2-enedioate + NADH-P-OR-NOP | EC 1.3.1.32
3. rxn25914 | RXN-9891.c | NADH + 2,5-Dichloro-4-oxohex-2-enedioate <=> NAD + Cl- + 5-chloromaleylacetate
4. rxn04649 | 2-chloro-2,5-dihydro-5-oxofuran-2-acetate lyase | Cl- + 2,5-Dichloro-carboxymethylenebut-2-en-4-olide => 2,3,5-Trichloro-cis,cis-muconate | EC 5.5.1.7
5. rxn42409 | unnamed reaction | 2,5-dichloro-3-oxoadipate <=> H+ + Cl- + 5-chloromaleylacetate
6. rxn25911 | RXN-9885.c | NADH + 5-chloromaleylacetate <=> NAD + Cl- + Maleylacetate
7. rxn02141 | 3-oxoadipate:NAD+ oxidoreductase | NADH + H+ + Maleylacetate => NAD + 3-Oxoadipate | EC 1.3.1.32; dG'0 -15.5 +/- 0.4 kcal/mol (eQuilibrator)
8. rxn20159 | maleylacetate reductase | 3-Oxoadipate + NAD-P-OR-NOP <=> H+ + Maleylacetate + NADH-P-OR-NOP | EC 1.3.1.32
9. rxn02142 | 3-oxoadipate:NADP+ oxidoreductase | NADPH + H+ + Maleylacetate => NADP + 3-Oxoadipate | EC 1.3.1.32; dG'0 -15.5 +/- 0.4 kcal/mol (eQuilibrator)
10. rxn43289 | unnamed reaction | NAD-P-OR-NOP + 5-chloro-3-oxoadipate <=> H+ + 5-chloromaleylacetate + NADH-P-OR-NOP
11. rxn44166 | unnamed reaction | 2-chloro-2-(2,4-dichloro-5-oxofuran-2-yl)acetate => H+ + 2,3,5-Trichloro-cis,cis-muconate
12. rxn44247 | unnamed reaction | 5-chloro-3-oxoadipate <=> H+ + Cl- + Maleylacetate
13. rxn46372 | unnamed reaction | 2-chloro-2-(2,4-dichloro-5-oxofuran-2-yl)acetate <=> H+ + Cl- + 2,5-Dichloro-carboxymethylenebut-2-en-4-olide
14. rxn04650 | 4-carboxymethylenebut-2-en-4-olide lactonohydrolase | H2O + 2,5-Dichloro-carboxymethylenebut-2-en-4-olide => H+ + 2,5-Dichloro-4-oxohex-2-enedioate | EC 3.1.1.45

The MetaCyc pathway above is 3,4,6-trichlorocatechol degradation.
Classes: Chlorocatechol Degradation; Chloroaromatic Compound Degradation; Chlorinated Compound Degradation; Aromatic Compound Degradation; Degradation/Utilization/Assimilation